Reaction: 6 2 amino 2 carboxylatoethyl 1 2 3 4 tetrahydroquinoline 2 4 dicarboxylate (MNXM1091727) + H2O (WATER) = 2 amino 4 3 2 amino 2 carboxylatoethyl 6 oxocyclohexa 1 4 dien 1 ylpentanedioate (MNXM1091935)
Not balanced or not checked.

The same reaction in each source database:
- BiGG: H2O H2O + 6  2 amino 2 carboxylatoethyl  1 2 3 4 tetrahydroquinoline 2 4 dicarboxylate = 2 amino 4 3  2 amino 2 carboxylatoethyl  6 oxocyclohexa 1 4 dien 1 ylpentanedioate

Names: Pyrroloquinoline quinone biosynthesis 2pqq

Source identifiers: BiGG 2PQQS
MetaNetX MNXR153896
